Caption: Slcs in therapy-related toxicities. (A) Pulmonary toxicity. GLUT1-mediated glucose uptake is associated with NLRP3 inflammasome activation and inflammation. The cationic amino acid transporter SLC7A1 (CAT1) is linked to fibrosis. The GLUT1 inhibitor phloretin is indicated. (B) Cardiac toxicity. GLUT1 facilitates glycolytic flux, contributing to hypertrophy. Its expression is regulated by the PI3K/Akt pathway. The natural compound berberine can target GLUT1. (C) Neurological toxicity. Paclitaxel treatment is associated with dysregulation of the glutamate transporter SLC1A2 (EAAT2), involving HDAC2, leading to neuropathy. (D) Nephrotoxicity. GLUT1 regulation occurs through the PI3K/Akt signaling axis, affecting mesangial cell proliferation. Berberine demonstrates therapeutic potential by modulating this pathway
Paper: Solute Carrier transporters in tumor metabolism and immune modulation: implications for therapy. Jialin Zhou, et al. J Transl Med. 2026;24(NA). PMC13101115, F6
Pathway figure: Slcs in therapy-related toxicities
